Pathway figure: The proposed molecular mechanism highlighting the role of betulinic acid in the pathophysiology of SCI and subsequent neurological recovery
Paper: Betulinic acid inhibits pyroptosis in spinal cord injury by augmenting autophagy via the AMPK-mTOR-TFEB signaling pathway. Chenyu Wu, et al. Int J Biol Sci. 2021;17(4):1138-1152. PMC8040310, F8
Candidate Homo sapiens genes, from OCR of the figure and alias matching: MTOR, TFEB, IL18, IL1B, NLRP3
Candidate Mus musculus genes, from OCR of the figure and alias matching: Mtor, Tfeb, Il18, Il1b, Nlrp3

Caption: Schematic illustration of the proposed molecular mechanism highlighting the role of betulinic acid in the pathophysiology of SCI and subsequent neurological recovery. Betulinic acid activates autophagy through AMPK-mTOR-TFEB signaling pathway. Then enhanced autophagy and mitophagy to contribute to the elimination of damaged mitochondria and ROS by forming autolysosomes with lysosomes. Subsequently, pyroptosis are inhibited, which further results in the promotion of functional recovery after SCI.
